MNXR135639: R07799

Reaction: 9H-fluoren-9-one (MNXM1717) + O2 (MNXM735438) = 1-Hydro-1,1a-dihydroxy-9-fluorenone (MNXM730910)
Not balanced or not checked.
Compounds:
- 9H-fluoren-9-one (MNXM1717; chebi:17922), C13H8O, charge 0, SMILES O=C1C2=CC=CC=C2C2=C1C=CC=C2
- O2 (MNXM735438; chebi:15379), O2, charge 0, SMILES O=O
- 1-Hydro-1,1a-dihydroxy-9-fluorenone (MNXM730910; chebi:80405), C13H10O3, charge 0, SMILES O=C1C2=CC=CC=C2C2=CC=C[C@@H](O)[C@]12O
EC numbers: 1.14.12.-

The same reaction in each source database:
- ModelSEED rxn07606 (R07799): O2 + 2 H+ + 9-Fluorenone = 1-Hydro-1,1a-dihydroxy-9-fluorenone
